Palmitic Acid (part 7 of 8)
Homo sapiens, Comparative Toxicogenomics Database, MeSH D019308

- Rosiglitazone inhibits the reaction [[[osteum co-treated with Palmitic Acid co-treated with Glucose co-treated with INS protein co-treated with TNF protein co-treated with IL1B protein co-treated with TNF protein] affects lipid metabolic process] which results in increased abundance of Lipids], in Hepatocytes, Cells, Cultured, Intracellular Space (PMID 32613381)
- Rosiglitazone inhibits the reaction [[[osteum co-treated with Palmitic Acid co-treated with Glucose co-treated with INS protein co-treated with TNF protein co-treated with IL1B protein co-treated with TNF protein] affects lipid metabolic process] which results in increased abundance of Lipids], in Foreskin, Stem Cells, Hepatocytes, Cells, Cultured, Intracellular Space (PMID 32613381)
- saroglitazar inhibits the reaction [[[osteum co-treated with Palmitic Acid co-treated with Glucose co-treated with INS protein co-treated with TNF protein co-treated with IL1B protein co-treated with TNF protein] affects lipid metabolic process] which results in increased abundance of Lipids], in Hep G2 Cells, Intracellular Space (PMID 32613381)
- saroglitazar inhibits the reaction [[[osteum co-treated with Palmitic Acid co-treated with Glucose co-treated with INS protein co-treated with TNF protein co-treated with IL1B protein co-treated with TNF protein] affects lipid metabolic process] which results in increased abundance of Lipids], in Hepatocytes, Cells, Cultured, Intracellular Space (PMID 32613381)
- saroglitazar inhibits the reaction [[[osteum co-treated with Palmitic Acid co-treated with Glucose co-treated with INS protein co-treated with TNF protein co-treated with IL1B protein co-treated with TNF protein] affects lipid metabolic process] which results in increased abundance of Lipids], in Foreskin, Stem Cells, Hepatocytes, Cells, Cultured, Intracellular Space (PMID 32613381)
- CNR1 protein affects the reaction [[osteum co-treated with Palmitic Acid] results in increased lipid oxidation], in Kidney Tubules, Proximal, Cell Line, Transformed (PMID 31454063)
- [Glucose co-treated with Palmitic Acid] results in increased lipid oxidation, in Kidney Tubules, Proximal, Cell Line, Transformed (PMID 39265716)
- [[Glucose co-treated with Palmitic Acid] results in increased lipid oxidation] which results in increased abundance of Lipid Peroxides, in Kidney Tubules, Proximal, Cell Line, Transformed (PMID 39265716)
- [[Glucose co-treated with Palmitic Acid] results in increased lipid oxidation] which results in increased abundance of Malondialdehyde, in Kidney Tubules, Proximal, Cell Line, Transformed (PMID 39265716)
- MRI-1867 inhibits the reaction [[osteum co-treated with Palmitic Acid] results in increased lipid oxidation], in Kidney Tubules, Proximal, Cell Line, Transformed (PMID 31454063)
- [osteum co-treated with Palmitic Acid] results in increased lipid oxidation, in Kidney Tubules, Proximal, Cell Line, Transformed (PMID 31454063)
- Palmitic Acid affects the reaction [[FASN protein affects lipid oxidation] which affects the abundance of Malondialdehyde], in Prostate, Cell Line, Tumor (PMID 39309439)
- TERT protein inhibits the reaction [[[Glucose co-treated with Palmitic Acid] results in increased lipid oxidation] which results in increased abundance of Lipid Peroxides], in Kidney Tubules, Proximal, Cell Line, Transformed (PMID 39265716)
- TERT protein inhibits the reaction [[[Glucose co-treated with Palmitic Acid] results in increased lipid oxidation] which results in increased abundance of Malondialdehyde], in Kidney Tubules, Proximal, Cell Line, Transformed (PMID 39265716)
- [Palmitic Acid co-treated with Oleic Acid] results in increased lipid transport involved in lipid storage, in Hep G2 Cells (PMID 30547786)
- [Palmitic Acid co-treated with Oleic Acid] promotes the reaction [2,2',4,4'-tetrabromodiphenyl ether results in increased macrophage derived foam cell differentiation], in THP-1 Cells, Macrophages (PMID 35575305)
- T 0070907 inhibits the reaction [[Palmitic Acid co-treated with Oleic Acid] promotes the reaction [2,2',4,4'-tetrabromodiphenyl ether results in increased macrophage derived foam cell differentiation]], in THP-1 Cells, Macrophages (PMID 35575305)
- [Palmitic Acid affects regulation of mitochondrial membrane potential] which results in increased membrane depolarization, in Granulosa Cells, Cell Line, Tumor, Mitochondria (PMID 40023272)
- [[Polystyrenes results in increased abundance of Microplastics] which affects metabolic process] which results in decreased abundance of Palmitic Acid, in Liver, Epithelial Cells, Cell Line, Transformed (PMID 38065500)
- acadesine inhibits the reaction [[[Glucose co-treated with Palmitic Acid] affects regulation of mitochondrial membrane potential] which results in increased mitochondrial depolarization], in Kidney Tubules, Proximal, Cell Line, Transformed, Mitochondria (PMID 39265716)
- acadesine inhibits the reaction [[Glucose co-treated with Palmitic Acid] results in increased mitochondrial depolarization], in Kidney Tubules, Proximal, Cell Line, Transformed, Mitochondria (PMID 39265716)
- [decabromobiphenyl ether co-treated with osteum co-treated with Palmitic Acid] results in increased mitochondrial depolarization, in Hep G2 Cells, Mitochondria (PMID 34757160)
- dorsomorphin promotes the reaction [[[Glucose co-treated with Palmitic Acid] affects regulation of mitochondrial membrane potential] which results in increased mitochondrial depolarization], in Kidney Tubules, Proximal, Cell Line, Transformed, Mitochondria (PMID 39265716)
- dorsomorphin promotes the reaction [[Glucose co-treated with Palmitic Acid] results in increased mitochondrial depolarization], in Kidney Tubules, Proximal, Cell Line, Transformed, Mitochondria (PMID 39265716)
- [[Glucose co-treated with Palmitic Acid] affects regulation of mitochondrial membrane potential] which results in increased mitochondrial depolarization, in Kidney Tubules, Proximal, Cell Line, Transformed, Mitochondria (PMID 39265716)
- [Glucose co-treated with Palmitic Acid] results in increased mitochondrial depolarization, in Kidney Tubules, Proximal, Cell Line, Transformed, Mitochondria (PMID 39265716)
- [osteum co-treated with Palmitic Acid] results in increased mitochondrial depolarization, in Hep G2 Cells, Mitochondria (PMID 34757160)
- PPARGC1A protein affects the reaction [[[Glucose co-treated with Palmitic Acid] affects regulation of mitochondrial membrane potential] which results in increased mitochondrial depolarization], in Kidney Tubules, Proximal, Cell Line, Transformed, Mitochondria (PMID 39265716)
- PPARGC1A protein affects the reaction [[Glucose co-treated with Palmitic Acid] results in increased mitochondrial depolarization], in Kidney Tubules, Proximal, Cell Line, Transformed, Mitochondria (PMID 39265716)
- TERT protein inhibits the reaction [[[Glucose co-treated with Palmitic Acid] affects regulation of mitochondrial membrane potential] which results in increased mitochondrial depolarization], in Kidney Tubules, Proximal, Cell Line, Transformed, Mitochondria (PMID 39265716)
- TERT protein inhibits the reaction [[Glucose co-treated with Palmitic Acid] results in increased mitochondrial depolarization], in Kidney Tubules, Proximal, Cell Line, Transformed, Mitochondria (PMID 39265716)
- JD5037 inhibits the reaction [[osteum co-treated with Palmitic Acid] results in decreased mitochondrial DNA replication], in Kidney Tubules, Proximal, Cell Line, Transformed, Mitochondria (PMID 31454063)
- MRI-1867 inhibits the reaction [[osteum co-treated with Palmitic Acid] results in decreased mitochondrial DNA replication], in Kidney Tubules, Proximal, Cell Line, Transformed, Mitochondria (PMID 31454063)
- [osteum co-treated with Palmitic Acid] results in decreased mitochondrial DNA replication, in Kidney Tubules, Proximal, Cell Line, Transformed, Mitochondria (PMID 31454063)
- Fenofibrate inhibits the reaction [[Fructose co-treated with Palmitic Acid] results in decreased mitochondrial electron transport, cytochrome c to oxygen], in Hep G2 Cells (PMID 32730863)
- [Fructose co-treated with Palmitic Acid] results in decreased mitochondrial electron transport, cytochrome c to oxygen, in Hep G2 Cells (PMID 32730863)
- Fenofibrate inhibits the reaction [[Fructose co-treated with Palmitic Acid] results in decreased mitochondrial electron transport, NADH to ubiquinone], in Hep G2 Cells (PMID 32730863)
- [Fructose co-treated with Palmitic Acid] results in decreased mitochondrial electron transport, NADH to ubiquinone, in Hep G2 Cells (PMID 32730863)
- Fenofibrate inhibits the reaction [[Fructose co-treated with Palmitic Acid] results in decreased mitochondrial electron transport, succinate to ubiquinone], in Hep G2 Cells (PMID 32730863)
- [Fructose co-treated with Palmitic Acid] results in decreased mitochondrial electron transport, succinate to ubiquinone, in Hep G2 Cells (PMID 32730863)
- Fenofibrate inhibits the reaction [[Fructose co-treated with Palmitic Acid] results in decreased mitochondrial electron transport, ubiquinol to cytochrome c], in Hep G2 Cells (PMID 32730863)
- [Fructose co-treated with Palmitic Acid] results in decreased mitochondrial electron transport, ubiquinol to cytochrome c, in Hep G2 Cells (PMID 32730863)
- 3-N-1(spermine)-7, 24-dihydroxy-5-cholestane 24-sulfate inhibits the reaction [[Palmitic Acid co-treated with Oleic Acid] results in increased mitochondrial fission], in Hep G2 Cells, Mitochondria (PMID 32369900)
- [Palmitic Acid co-treated with Oleic Acid] results in increased mitochondrial fission, in Hep G2 Cells, Mitochondria (PMID 32369900)
- 3-N-1(spermine)-7, 24-dihydroxy-5-cholestane 24-sulfate inhibits the reaction [[Palmitic Acid co-treated with Oleic Acid] results in decreased mitochondrial fusion], in Hep G2 Cells, Mitochondria (PMID 32369900)
- [Palmitic Acid co-treated with Oleic Acid] results in decreased mitochondrial fusion, in Hep G2 Cells, Mitochondria (PMID 32369900)
- neohesperidin inhibits the reaction [Palmitic Acid results in decreased mitochondrial proliferation], in Hep G2 Cells, Mitochondria (PMID 32759940)
- Palmitic Acid results in decreased mitochondrial proliferation, in Hep G2 Cells, Mitochondria (PMID 32759940)
- SR18292 inhibits the reaction [neohesperidin inhibits the reaction [Palmitic Acid results in decreased mitochondrial proliferation]], in Hep G2 Cells, Mitochondria (PMID 32759940)
- Palmitic Acid affects mitochondrial unfolded protein response, in Granulosa Cells, Cell Line, Tumor, Mitochondria (PMID 40023272)
- [Palmitic Acid affects mitochondrial unfolded protein response] which affects the localization of ATF4 protein, in Granulosa Cells, Cell Line, Tumor, Mitochondria (PMID 40023272)
- [Palmitic Acid affects mitochondrial unfolded protein response] which affects the localization of ATF5 protein, in Granulosa Cells, Cell Line, Tumor, Mitochondria (PMID 40023272)
- [Palmitic Acid affects mitochondrial unfolded protein response] which affects the localization of DDIT3 protein, in Granulosa Cells, Cell Line, Tumor, Mitochondria (PMID 40023272)
- [decabromobiphenyl ether co-treated with osteum co-treated with Palmitic Acid] results in decreased mitochondrion organization, in Hep G2 Cells, Mitochondria (PMID 34757160)
- [osteum co-treated with Palmitic Acid] results in decreased mitochondrion organization, in Hep G2 Cells, Mitochondria (PMID 34757160)
- ACSL5 protein affects the reaction [Palmitic Acid affects mitotic cell cycle], in A549 Cells (PMID 32347412)
- Palmitic Acid affects mitotic cell cycle, in A549 Cells (PMID 32347412)
- Palmitic Acid affects mitotic cell cycle process, in Granulosa Cells, Cell Line, Tumor (PMID 40023272)
- acadesine inhibits the reaction [[Glucose co-treated with Palmitic Acid] results in decreased NADH dehydrogenase (ubiquinone) activity], in Kidney Tubules, Proximal, Cell Line, Transformed, Mitochondria (PMID 39265716)
- dorsomorphin promotes the reaction [[Glucose co-treated with Palmitic Acid] results in decreased NADH dehydrogenase (ubiquinone) activity], in Kidney Tubules, Proximal, Cell Line, Transformed, Mitochondria (PMID 39265716)
- [Glucose co-treated with Palmitic Acid] results in decreased NADH dehydrogenase (ubiquinone) activity, in Kidney Tubules, Proximal, Cell Line, Transformed, Mitochondria (PMID 39265716)
- [Glucose co-treated with Palmitic Acid] affects NAD metabolic process, in Kidney Tubules, Proximal, Cell Line, Transformed (PMID 39265716)
- [[Glucose co-treated with Palmitic Acid] affects NAD metabolic process] which affects the abundance of NAD, in Kidney Tubules, Proximal, Cell Line, Transformed (PMID 39265716)
- PPARGC1A protein affects the reaction [[[Glucose co-treated with Palmitic Acid] affects NAD metabolic process] which affects the abundance of NAD], in Kidney Tubules, Proximal, Cell Line, Transformed (PMID 39265716)
- TERT protein affects the reaction [[[Glucose co-treated with Palmitic Acid] affects NAD metabolic process] which affects the abundance of NAD], in Kidney Tubules, Proximal, Cell Line, Transformed (PMID 39265716)
- Fenofibrate inhibits the reaction [[Fructose co-treated with Palmitic Acid] results in increased negative regulation of aconitate hydratase activity], in Hep G2 Cells (PMID 32730863)
- [Fructose co-treated with Palmitic Acid] results in increased negative regulation of aconitate hydratase activity, in Hep G2 Cells (PMID 32730863)
- albiflorin inhibits the reaction [[Palmitic Acid co-treated with Glucose] results in increased negative regulation of cell population proliferation], in Kidney (PMID 37523837)
- [Palmitic Acid co-treated with Glucose] results in increased negative regulation of cell population proliferation, in Kidney (PMID 37523837)
- Palmitic Acid inhibits the reaction [Orlistat results in increased negative regulation of cell population proliferation], in Hepatocytes, Cell Line, Tumor (PMID 30667213)
- zhenwu decoction inhibits the reaction [[Palmitic Acid co-treated with Glucose] results in increased negative regulation of cell population proliferation], in Kidney (PMID 37523837)
- Fenofibrate inhibits the reaction [[Fructose co-treated with Palmitic Acid] results in increased negative regulation of mitochondrial membrane potential], in Hep G2 Cells, Mitochondria (PMID 32730863)
- [Fructose co-treated with Palmitic Acid] results in increased negative regulation of mitochondrial membrane potential, in Hep G2 Cells, Mitochondria (PMID 32730863)
- Fenofibrate inhibits the reaction [[Fructose co-treated with Palmitic Acid] results in increased negative regulation of oxygen metabolic process], in Hep G2 Cells (PMID 32730863)
- [Fructose co-treated with Palmitic Acid] results in increased negative regulation of oxygen metabolic process, in Hep G2 Cells (PMID 32730863)
- 3,3',4,5'-tetrahydroxystilbene inhibits the reaction [Palmitic Acid inhibits the reaction [INS protein results in increased nitric oxide biosynthetic process]], in Human Umbilical Vein Endothelial Cells (PMID 25815690)
- Palmitic Acid inhibits the reaction [INS protein results in increased nitric oxide biosynthetic process], in Human Umbilical Vein Endothelial Cells (PMID 25815690)
- tin protoporphyrin IX inhibits the reaction [3,3',4,5'-tetrahydroxystilbene inhibits the reaction [Palmitic Acid inhibits the reaction [INS protein results in increased nitric oxide biosynthetic process]]], in Human Umbilical Vein Endothelial Cells (PMID 25815690)
- Agmatine inhibits the reaction [[Palmitic Acid affects nitric oxide metabolic process] which results in decreased abundance of Nitric Oxide], in Microvessels, Endothelial Cells, Cell Line (PMID 35747990)
- dorsomorphin inhibits the reaction [Agmatine inhibits the reaction [[Palmitic Acid affects nitric oxide metabolic process] which results in decreased abundance of Nitric Oxide]], in Microvessels, Endothelial Cells, Cell Line (PMID 35747990)
- Palmitic Acid affects nitric oxide metabolic process, in Microvessels, Endothelial Cells, Cell Line (PMID 35747990)
- [Palmitic Acid affects nitric oxide metabolic process] which results in decreased abundance of Nitric Oxide, in Microvessels, Endothelial Cells, Cell Line (PMID 35747990)
- [Palmitic Acid co-treated with Oleic Acid] results in increased organelle fusion, in Liver, Cell Line, Tumor, Lipid Droplets (PMID 30547786)
- trametinib promotes the reaction [[TVB-3664 affects palmitic acid biosynthetic process] which results in decreased abundance of Palmitic Acid], in Melanocytes, Cell Line, Tumor (PMID 37072838)
- [TVB-3664 affects palmitic acid biosynthetic process] which results in decreased abundance of Palmitic Acid, in Melanocytes, Cell Line, Tumor (PMID 37072838)
- [[Plasticizers co-treated with Cosmetics co-treated with Flame Retardants co-treated with perfluorooctanoic acid co-treated with Phytoestrogens] affects palmitic acid metabolic process] which affects the abundance of Palmitic Acid, in MCF-7 Cells (PMID 33325755)
- Palmitic Acid affects plasma membrane organization, in HCT116 Cells (PMID 37117602)
- 3-N-1(spermine)-7, 24-dihydroxy-5-cholestane 24-sulfate inhibits the reaction [[Palmitic Acid co-treated with Oleic Acid] results in increased positive regulation of apoptotic process], in Hep G2 Cells (PMID 32369900)
- albiflorin inhibits the reaction [[Palmitic Acid co-treated with Glucose] results in increased positive regulation of apoptotic process], in Kidney (PMID 37523837)
- [Palmitic Acid co-treated with Glucose] results in increased positive regulation of apoptotic process, in Kidney (PMID 37523837)
- [Palmitic Acid co-treated with Oleic Acid] results in increased positive regulation of apoptotic process, in Hep G2 Cells (PMID 32369900)
- zhenwu decoction inhibits the reaction [[Palmitic Acid co-treated with Glucose] results in increased positive regulation of apoptotic process], in Kidney (PMID 37523837)
- cyanidin-3-O-beta-glucopyranoside inhibits the reaction [Palmitic Acid results in increased positive regulation of cell death], in Human Umbilical Vein Endothelial Cells (PMID 26422990)
- Palmitic Acid results in increased positive regulation of cell death, in Human Umbilical Vein Endothelial Cells (PMID 26422990)
- wedelolactone inhibits the reaction [Palmitic Acid results in increased positive regulation of cell death], in Human Umbilical Vein Endothelial Cells (PMID 26422990)
- cyanidin-3-O-beta-glucopyranoside inhibits the reaction [Palmitic Acid results in decreased positive regulation of cellular response to oxidative stress], in Human Umbilical Vein Endothelial Cells (PMID 26422990)
- cyanidin-3-O-beta-glucopyranoside inhibits the reaction [[Palmitic Acid results in decreased positive regulation of cellular response to oxidative stress] which affects the localization of BACH1 protein], in Human Umbilical Vein Endothelial Cells (PMID 26422990)
- cyanidin-3-O-beta-glucopyranoside inhibits the reaction [[Palmitic Acid results in decreased positive regulation of cellular response to oxidative stress] which affects the localization of NFE2L2 protein], in Human Umbilical Vein Endothelial Cells (PMID 26422990)
- cyanidin-3-O-beta-glucopyranoside inhibits the reaction [[Palmitic Acid results in decreased positive regulation of cellular response to oxidative stress] which results in decreased abundance of Antioxidants], in Human Umbilical Vein Endothelial Cells (PMID 26422990)
- Palmitic Acid results in decreased positive regulation of cellular response to oxidative stress, in Human Umbilical Vein Endothelial Cells (PMID 26422990)
- [Palmitic Acid results in decreased positive regulation of cellular response to oxidative stress] which affects the localization of BACH1 protein, in Human Umbilical Vein Endothelial Cells (PMID 26422990)
- [Palmitic Acid results in decreased positive regulation of cellular response to oxidative stress] which affects the localization of NFE2L2 protein, in Human Umbilical Vein Endothelial Cells (PMID 26422990)
- [Palmitic Acid results in decreased positive regulation of cellular response to oxidative stress] which results in decreased abundance of Antioxidants, in Human Umbilical Vein Endothelial Cells (PMID 26422990)
- [Oleic Acid co-treated with Palmitic Acid] results in increased positive regulation of cholesterol import, in Hep G2 Cells (PMID 38103844)
- 3-N-1(spermine)-7, 24-dihydroxy-5-cholestane 24-sulfate inhibits the reaction [[Palmitic Acid co-treated with Oleic Acid] results in increased positive regulation of cysteine-type endopeptidase activity involved in apoptotic process], in Hep G2 Cells (PMID 32369900)
- [Palmitic Acid co-treated with Oleic Acid] results in increased positive regulation of cysteine-type endopeptidase activity involved in apoptotic process, in Hep G2 Cells (PMID 32369900)
- [Pesticides results in increased positive regulation of fatty acid biosynthetic process] which results in increased abundance of Palmitic Acid, in Liver (PMID 27203212)
- [Fenofibrate results in increased positive regulation of fatty acid oxidation] which results in increased oxidation of Palmitic Acid, in Hep G2 Cells (PMID 24752549)
- [linalool results in increased positive regulation of fatty acid oxidation] which results in increased oxidation of Palmitic Acid, in Hep G2 Cells (PMID 24752549)
- INS protein inhibits the reaction [Palmitic Acid results in increased positive regulation of gluconeogenesis], in Hep G2 Cells (PMID 38431059)
- Palmitic Acid results in increased positive regulation of gluconeogenesis, in Hep G2 Cells (PMID 38431059)
- pyrazolanthrone inhibits the reaction [Palmitic Acid results in increased positive regulation of gluconeogenesis], in Hep G2 Cells (PMID 38431059)
- Palmitic Acid results in increased positive regulation of glutathione biosynthetic process, in Hep G2 Cells (PMID 38431059)
- cyanidin-3-O-beta-glucopyranoside inhibits the reaction [Palmitic Acid results in increased positive regulation of leukocyte cell-cell adhesion], in Human Umbilical Vein Endothelial Cells (PMID 26422990)
- Palmitic Acid results in increased positive regulation of leukocyte cell-cell adhesion, in Human Umbilical Vein Endothelial Cells (PMID 26422990)
- Palmitic Acid results in increased positive regulation of lipid catabolic process, in Hep G2 Cells (PMID 38431059)
- [Oleic Acid co-treated with Palmitic Acid] results in increased positive regulation of lipid storage, in Hepatocytes, Cell Line (PMID 26187275)
- [Oleic Acid co-treated with Palmitic Acid] results in increased positive regulation of lipid storage, in Hepatic Stellate Cells, Cell Line (PMID 26187275)
- [Palmitic Acid co-treated with Oleic Acid] results in increased positive regulation of lipid storage, in Liver, Hepatocytes (PMID 35337807)
- albiflorin inhibits the reaction [[Palmitic Acid co-treated with Glucose] results in increased positive regulation of mitochondrial depolarization], in Kidney (PMID 37523837)
- [Palmitic Acid co-treated with Glucose] results in increased positive regulation of mitochondrial depolarization, in Kidney (PMID 37523837)
- zhenwu decoction inhibits the reaction [[Palmitic Acid co-treated with Glucose] results in increased positive regulation of mitochondrial depolarization], in Kidney (PMID 37523837)
- cyanidin-3-O-beta-glucopyranoside inhibits the reaction [Palmitic Acid results in increased positive regulation of NIK/NF-kappaB signaling], in Human Umbilical Vein Endothelial Cells (PMID 26422990)
- Palmitic Acid results in increased positive regulation of NIK/NF-kappaB signaling, in Human Umbilical Vein Endothelial Cells (PMID 26422990)
- wedelolactone inhibits the reaction [Palmitic Acid results in increased positive regulation of NIK/NF-kappaB signaling], in Human Umbilical Vein Endothelial Cells (PMID 26422990)
- Palmitic Acid inhibits the reaction [INS protein results in increased positive regulation of protein kinase B signaling], in Muscle, Skeletal, Muscle Cells, Cells, Cultured (PMID 24651439)
- 3-N-1(spermine)-7, 24-dihydroxy-5-cholestane 24-sulfate inhibits the reaction [[[Palmitic Acid co-treated with Oleic Acid] results in increased positive regulation of reactive oxygen species biosynthetic process] which results in increased abundance of Reactive Oxygen Species], in Hep G2 Cells (PMID 32369900)
- albiflorin inhibits the reaction [[Palmitic Acid co-treated with Glucose] results in increased positive regulation of reactive oxygen species biosynthetic process], in Kidney (PMID 37523837)
- [Palmitic Acid co-treated with Glucose] results in increased positive regulation of reactive oxygen species biosynthetic process, in Kidney (PMID 37523837)
- [[Palmitic Acid co-treated with Oleic Acid] results in increased positive regulation of reactive oxygen species biosynthetic process] which results in increased abundance of Reactive Oxygen Species, in Hep G2 Cells (PMID 32369900)
- Palmitic Acid results in increased positive regulation of reactive oxygen species biosynthetic process, in Hep G2 Cells (PMID 38431059)
- zhenwu decoction inhibits the reaction [[Palmitic Acid co-treated with Glucose] results in increased positive regulation of reactive oxygen species biosynthetic process], in Kidney (PMID 37523837)
- [Palmitic Acid co-treated with Oleic Acid] results in increased positive regulation of response to endoplasmic reticulum stress, in Liver, Cell Line, Tumor (PMID 30547786)
- 3-methyladenine inhibits the reaction [Resveratrol inhibits the reaction [Palmitic Acid results in increased positive regulation of sequestering of triglyceride]], in Hep G2 Cells (PMID 25943029)
- 3-methyladenine promotes the reaction [Palmitic Acid results in increased positive regulation of sequestering of triglyceride], in Hep G2 Cells (PMID 25943029)
- ATG5 protein inhibits the reaction [Palmitic Acid results in increased positive regulation of sequestering of triglyceride], in Hep G2 Cells (PMID 25943029)
- ATG5 protein promotes the reaction [Resveratrol inhibits the reaction [Palmitic Acid results in increased positive regulation of sequestering of triglyceride]], in Hep G2 Cells (PMID 25943029)
- bafilomycin A1 inhibits the reaction [Resveratrol inhibits the reaction [Palmitic Acid results in increased positive regulation of sequestering of triglyceride]], in Hep G2 Cells (PMID 25943029)
- bafilomycin A1 promotes the reaction [Palmitic Acid results in increased positive regulation of sequestering of triglyceride], in Hep G2 Cells (PMID 25943029)
- BECN1 protein inhibits the reaction [Palmitic Acid results in increased positive regulation of sequestering of triglyceride], in Hep G2 Cells (PMID 25943029)
- BECN1 protein promotes the reaction [Resveratrol inhibits the reaction [Palmitic Acid results in increased positive regulation of sequestering of triglyceride]], in Hep G2 Cells (PMID 25943029)
